4-amino-4-deoxy-alpha-L-arabinose undecaprenyl phosphate biosynthesis in Salmonella gallinarum (strain 287/91 / NCTC 13346)

Class: Glycolipid biosynthesis

Sub-pathway: 4-amino-4-deoxy-alpha-L-arabinose undecaprenyl phosphate from UDP-4-deoxy-4-formamido-beta-L-arabinose and undecaprenyl phosphate
Step 1 of 2: Undecaprenyl-phosphate 4-deoxy-4-formamido-L-arabinose transferase, gene arnC (SG2327), UniProt B5RCC3, EC 2.4.2.53
  UDP-4-deoxy-4-formamido-beta-L-arabinose + di-trans,octa-cis-undecaprenyl phosphate = 4-deoxy-4-formamido-alpha-L-arabinopyranosyl di-trans,octa-cis-undecaprenyl phosphate + UDP [RHEA:27722]
  Location: Cell inner membrane; Multi-pass membrane protein
  Evidence for the pathway: by sequence model
Step 2 of 2: Probable 4-deoxy-4-formamido-L-arabinose-phosphoundecaprenol deformylase ArnD, gene arnD (SG2329), UniProt B5RCC5, EC 3.5.1.n3
  4-deoxy-4-formamido-alpha-L-arabinopyranosyl di-trans,octa-cis-undecaprenyl phosphate + H2O = 4-amino-4-deoxy-alpha-L-arabinopyranosyl di-trans,octa-cis-undecaprenyl phosphate + formate [RHEA:27734]
  Evidence for the pathway: by sequence model
